Automatic matches of the figure's words to Homo sapiens gene names (unchecked): HOTAIR, SNHG6, EED, SUZ12, EZH2, ZFAS1, XIST, MIR34A, ZEB1, SMAD2, CDH1, HOXA11-AS, HGF, MMP9, LINC00261, MALAT1, UPF1, CTNNB1, SPRY4-IT1, YAP1, HULC, UCA1, WDR5, GSK3B

Caption: Long non-coding RNAs affect epithelial-mesenchymal transition in gastric cancer cells. HOTAIR recruits PRC2 to silence miR-34a, and then activates the HGF/c-Met/Snail pathway to promote EMT. TGF-β induces lncATB, which inhibits miR-200s and provokes ZEB1 to promote EMT. SNHG6 binds miR-101-3P to activate ZEB1 and then promotes EMT. lncRNA ZFAS1 induces EMT by activating SNAIL, Slug, ZEB1 and Twist. Linc00978 induces Twist and TGFβ1, and TGFβ1 then activates SMAD2 and MMP9 to facilitate EMT. MALAT1 binds UPF1 to reduce its level and activate EMT. FRLnC1 induces EMT by activating Twist and TGFβ1. HUCA1 induces EMT via TGFβ1 activation. YAP1 promotes EMT by increasing vimentin and β-catenin, and decreasing E-cadherin. lncRNA XIST, Linc00152 and HULC promote EMT. Linc00261 binds Slug resulting in reduced Slug levels and decreased EMT. LINC00675 and SPRY4-IT1 restrain EMT by reducing vimentin. LEIGC inhibits EMT. lncRNAs: Long non-coding RNAs; HOTAIR: HOX transcript antisense intergenic RNA; EMT: Epithelial-mesenchymal transition; YAP1: Yes-associated protein 1; MALAT1: Metastasis associated lung adenocarcinoma 1.
Paper: Long non-coding RNAs involved in metastasis of gastric cancer. Meng-Ting Lin, et al. World J Gastroenterol. 2018 Sep 7;24(33):3724-3737. PMC6127659, Figure 1
Pathway figure: Long non-coding RNAs affect epithelial-mesenchymal transition in gastric cancer cells
